Organism: Homo sapiens

Regulation collected from pathway and interaction resources:
1. Signalling regulators without a cited paper, each activates [this complex]: H2AC1+UBB, H2AC4+UBB, H3-3B, H3C3 [KEGG-MEDICUS]

Intercellular roles and location: intracellular

Target: AEBP2+EED+EZH1+EZH2+JARID2+RBBP4+RBBP7+SUZ12
Identifier: complex of O75530_Q09028_Q15022_Q15910_Q16576_Q6ZN18_Q92800_Q92833